Reaction: H2O2 + D-Tyrosine <-> 2 H2O + Oxidized donor (SABIO-RK)
MetaNetX Reaction: MNXR133410

Armoracia rusticana: peroxidase (EC 1.11.1.7), PRXC1C (P15233), PRXC1B (P15232). Source: Stereospecificity of horseradish peroxidase (PMID 15653431).
  D-Tyrosine + H2O2 => H2O + Oxidized donor